TFAM: innate immunity interactions
Curated in InnateDB. Organism: Homo sapiens.

- SUZ12 interacts with TFAM (physical association). anti bait coimmunoprecipitation, epithelial cell, prostate gland, PMID 24457600; affinity chromatography technology, PMID 24457600